Ociad2 (MGI:MGI:1916377)
GO-CAM causal activity model. Organism: Mus musculus.

Annotated activities:
- Ociad2 acts causally upstream of or within response to bacterium [PMID 23012479]
- Ociad2 has no recorded molecular function [GO_REF:0000015]
Other statements:
- Ociad2 (located in mitochondrial inner membrane) [PMID 12865426]
- Ociad2 (located in mitochondrion (part of brain)) [PMID 14651853]
- Ociad2 (located in mitochondrion (part of heart)) [PMID 14651853]
- Ociad2 (located in mitochondrion (part of liver)) [PMID 14651853]
- Ociad2 (located in mitochondrion (part of metanephros)) [PMID 14651853]